One subsystem of iIT341, a genome-scale metabolic model of Helicobacter pylori 26695: 6 reactions and 5 genes.

reaction | equation | compartment | EC | gene rule | PMID
6-carboxyhexanoate-CoA ligase | ATP + CoA + Pimelate → AMP + Pimeloyl-CoA + Diphosphate | cytosol | 6.2.1.14 | - | -
8-amino-7-oxononanoate synthase | L-Alanine + H+ + Pimeloyl-CoA ⇌ 8-Amino-7-oxononanoate + CO2 + CoA | cytosol | 2.3.1.47 | HP0598 | -
Adenosylmethionine-8-amino-7-oxononanoate transaminase | 8-Amino-7-oxononanoate + S-Adenosyl-L-methionine ⇌ S-Adenosyl-4-methylthio-2-oxobutanoate + 7,8-Diaminononanoate | cytosol | 2.6.1.62 | HP0976 | -
Dethiobiotin synthase | ATP + CO2 + 7,8-Diaminononanoate ⇌ ADP + Dethiobiotin + 3 H+ + Phosphate | cytosol | 6.3.3.3 | HP0029 | -
Biotin synthase (ala-L producing) | L-Cysteine + Dethiobiotin ⇌ L-Alanine + Biotin + 2 H+ | cytosol | - | HP1406 | -
Biotin acetyl CoA carboxylase ligase | ATP + Biotin + H+ → Biotinyl 5 AMP + Diphosphate | cytosol | 6.3.4.10, 6.2.1.11, 6.3.4.15, 6.3.4.11, 6.3.4.9 | HP1140 | -

Genes: HP0029, HP0976, HP0598, HP1140, HP1406

Subsystem: Biotin Biosynthesis